Organism: Homo sapiens

Regulation collected from pathway and interaction resources:
AR (Androgen receptor) regulates transcription of [this gene product] [HTRIdb; PMID 20610535]
CEBPZ (CCAAT/enhancer-binding protein zeta) induces transcription of [this gene product] [NTNU.Curated; PMID 15316020]
SP7 (Transcription factor Sp7) induces transcription of [this gene product] [ExTRI, NTNU.Curated; PMID 20206127]
hsa-miR-29b targets the mRNA of [this gene product] [miR2Disease, miRTarBase; PMID 23478036]
Binding partners, no direction known: COL1A2 [HINT, HPRD; PMID 10722718, 6501291, 7346227]

Intercellular roles and location: adhesion, ecm, extracellular, intracellular, secreted

Target: COL5A3
Identifier: P25940
Protein name: Collagen alpha-3(V) chain